Gene cluster studied by experiment.
Organism: Bacteroides plebeius DSM17135
Genome: NZ_DS990123.1, 30514-46197
Loci: BACPLE_RS05590-BACPLE_RS05620 (BACPLE_00332-BACPLE_00338)
Evidence: thin layer chromatography, clone and expression, recombinant protein expression
PMID: 34340552

Genes in order:

BACPLE_RS05590, 1-2028 (-): RagB/SusD family nutrient uptake outer membrane protein
BACPLE_RS05595, 2045-5347 (-): transporter, TC 1.B.14.6.1
BACPLE_RS05600, 5669-9697 (+): transcription factor, Mga,HTH_AraC,DBD-SUPERFAMILY + 0035607,DBD-SUPERFAMILY + 0035607
BACPLE_RS05605, 9768-10919 (-): CAZyme, GH43_24
BACPLE_RS05610, 10960-11952 (-): CAZyme, GH43_17
BACPLE_RS19680, 12082-13278 (-): CAZyme, GH154
BACPLE_RS05620, 14407-15684 (-): CAZyme, PL42

This is arabinogalactan degradation locus of Bacteroides plebeius DSM17135 (PUL0663).